Myct1, Pgm1, Ugp2, Gsk3a mouse PMID:35281731
Organism: Mus musculus
Type: Gene Ontology causal activity model

Activities:
1. activity of Myct1 [mutant phenotype: PMID 35281731]
   is causally upstream of or within step 2 (glycogen metabolic process) [mutant phenotype: PMID 35281731]

2. glycogen metabolic process
   occurs in: liver [PMID 35281731]

3. activity of Myct1 [mutant phenotype: PMID 35281731]
   is causally upstream of or within step 4 (translation) [mutant phenotype: PMID 35281731]

4. translation
   depends on: Rack1 [PMID 35281731]
   input: Pgm1 [PMID 35281731]; Ugp2 [PMID 35281731]; Gsk3a [PMID 35281731]
   occurs in: liver [PMID 35281731]

5. activity of Pgm1 [direct assay: PMID 35281731]
   is causally upstream of or within glycogen metabolic process [direct assay: PMID 35281731]

6. activity of Ugp2 [direct assay: PMID 35281731]
   is causally upstream of or within glycogen metabolic process [direct assay: PMID 35281731]

7. activity of Gsk3a [direct assay: PMID 35281731]
   is causally upstream of or within glycogen metabolic process [direct assay: PMID 35281731]

Gene products: Gsk3a, Myct1, Pgm1, Rack1, Ugp2